acylglycerone phosphate (Homo sapiens): relations recorded in Recon X
Pathway Commons derived these pairs by rule from the database's reactions. Any PMIDs belong to those reactions, and may not test the pair.

acylglycerone phosphate is produced from glycerone phosphate(2-) [PMID 9459311].